microRNA: hsa-miR-522-5p
Species: Homo sapiens
Database: miRTarBase
Content: experimentally tested microRNA to target interactions; genes are those of the organism named

Repressed targets with strong evidence (1):
- ABCB5 (ATP binding cassette subfamily B member 5): Flow, GFP reporter assay, qRT-PCR, Western blot; PMID 26043974

Weak evidence from HITS-CLIP, PMID 19536157 (5):
MTF1, C10orf105, PPP1R3E, RANBP6, MTHFD1L

Weak evidence from HITS-CLIP, PMID 23313552 (3):
- ATP11A (ATPase phospholipid transporting 11A)
- HOOK3 (hook microtubule tethering protein 3)
- RABGEF1 (RAB guanine nucleotide exchange factor 1)

Weak evidence from HITS-CLIP, PMID 23824327 (8):
ADH5, DYRK4, SLC35G1, SV2C, TAOK1, TAS2R30, TNFAIP3, ULBP3

Weak evidence from HITS-CLIP, PMID 27418678 (2):
ATP5PB, NFATC3

Weak evidence from PAR-CLIP, PMID 20371350 (9):
- GRPEL2 (GrpE like 2, mitochondrial)
- RPL41 (ribosomal protein L41)
- AURKA (aurora kinase A)
- TOB2 (transducer of ERBB2, 2)
- TAF7 (TATA-box binding protein associated factor 7)
- TEF (TEF transcription factor, PAR bZIP family member)
- USP45 (ubiquitin specific peptidase 45)
- SLC31A1 (solute carrier family 31 member 1)
- GTPBP3 (GTP binding protein 3, mitochondrial)

Weak evidence from PAR-CLIP, PMID 21572407 (7):
PPP1R12A, TJAP1, CCNG1, PMAIP1, CBX4, H3-5, BEND4

Weak evidence from PAR-CLIP, PMID 22012620 (4):
- HEPHL1 (hephaestin like 1)
- EIF4H (eukaryotic translation initiation factor 4H)
- PCSK1 (proprotein convertase subtilisin/kexin type 1)
- ZNF566 (zinc finger protein 566)

Weak evidence from PAR-CLIP, PMID 22100165 (6):
NDUFV3, TMEM245, FOXO1, TRPV2, KDM5A, HPS4

Weak evidence from PAR-CLIP, PMID 23446348 (8):
- RPRD2 (regulation of nuclear pre-mRNA domain containing 2)
- AMD1 (adenosylmethionine decarboxylase 1)
- H3-3B (H3.3 histone B)
- CYGB (cytoglobin)
- MSANTD4 (Myb/SANT DNA binding domain containing 4 with coiled-coils)
- PPP2CA (protein phosphatase 2 catalytic subunit alpha)
- CDC5L (cell division cycle 5 like)
- MRPL51 (mitochondrial ribosomal protein L51)

Weak evidence from PAR-CLIP, PMID 23592263 (1):
TERF2IP

Weak evidence from PAR-CLIP, PMID 24398324 (1):
NRAS

Weak evidence from PAR-CLIP, PMID 26701625 (4):
ACACA, NCAN, ACTG1, GATAD2A

Weak evidence from PAR-CLIP, PMID 27292025 (3):
CALM1, OCLN, RPL13A
